Menaquinone biosynthesis in Francisella tularensis subsp. novicida (strain ATCC 15482 / CCUG 33449 / U112)

Class: Quinol/quinone metabolism

Sub-pathway: menaquinol from 1,4-dihydroxy-2-naphthoate
Step 2 of 2: Ubiquinone/menaquinone biosynthesis C-methyltransferase UbiE, gene ubiE (FTN_0461), UniProt A0Q549, EC 2.1.1.163, 2.1.1.201
  a 2-demethylmenaquinol + S-adenosyl-L-methionine = a menaquinol + S-adenosyl-L-homocysteine + H(+) [RHEA:42640]
  a 2-methoxy-6-(all-trans-polyprenyl)benzene-1,4-diol + S-adenosyl-L-methionine = a 5-methoxy-2-methyl-3-(all-trans-polyprenyl)benzene-1,4-diol + S-adenosyl-L-homocysteine + H(+) [RHEA:28286]
  Function: Methyltransferase required for the conversion of demethylmenaquinol (DMKH2) to menaquinol (MKH2) and the conversion of 2-polyprenyl-6-methoxy-1,4-benzoquinol (DDMQH2) to 2-polyprenyl-3-methyl-6-methoxy-1,4-benzoquinol (DMQH2).
  Evidence for the pathway: by sequence model
